Type: microRNA
Organism: Homo sapiens

Targets:
1. [this microRNA] represses the expression of LRP6 by post transcriptional regulation. PMID 25491321
2. [this microRNA] represses the expression of TBL1X by post transcriptional regulation. PMID 25491321

Regulator: hsa-miR-610
Identifier: URS00004DC583_9606